EC 5.4.99.4: 2-methyleneglutarate mutase (BRENDA)
KEGG pathways: Microbial metabolism in diverse environments; Nicotinate and nicotinamide metabolism
MetaCyc pathways: nicotinate degradation III

Kung, H.F.; Tsai, L. Nicotinic acid metabolism. VII. Mechanism of action of Clostridial alpha-methyleneglutarate mutase (B12-dependent) and methylitaconate isomerase (1971), J. Biol. Chem., 246, 6436-6443.
Organisms: Eubacterium barkeri
Reaction and mechanism: 2-Methyleneglutarate = 2-methylene-3-methylsuccinate (mechanism)
Substrates and products: 2-Methyleneglutarate -> 2-Methylene-3-methylsuccinate (product: i.e methylitaconate)
Cofactors: vitamin B12 (dependent on)

Hartrampf, G.; Buckel, W. On the steric course of the adenosylcobalamin-dependent 2-methyleneglutarate mutase reaction in Clostridium barkeri (1986), Eur. J. Biochem., 156, 301-304.
Organisms: Eubacterium barkeri
Reaction and mechanism: 2-Methyleneglutarate = 2-methylene-3-methylsuccinate (the enzyme catalyzes the reversible migration of an acryloyl residue from the alpha-carbon to the beta-carbon of propionate with inversion of configuration at the alpha-carbon)
Substrates and products: 2-Methyleneglutarate -> 2-Methylene-3-methylsuccinate (r)

Barker, H.A. Coenzyme B12-dependent mutases causing carbon chain rearrangements (1972), The Enzymes, 3rd Ed. (Boyer, P. D. , ed. ), 6, 509-537.
Organisms: Eubacterium barkeri
Reaction and mechanism: 2-Methyleneglutarate = 2-methylene-3-methylsuccinate (mechanism)
Natural substrates and products: inducible enzyme, participates in the anaerobic conversion of nicotinic acid to equimolar amounts of propionate
Substrates and products: 2-Methyleneglutarate -> 2-Methylene-3-methylsuccinate (r; product: i.e methylitaconate)
Cofactors: cobamide (required); vitamin B12 (dependent on)
Inhibitors (-): 1-Methyl-1,2-cis-cyclopropanedicarboxylate (noncompetitive, slight inhibitor); 1-Methyl-1,2-trans-cyclopropanedicarboxylate (competitive); glutaconate (noncompetitive); Itaconate (competitive); L-malate (competitive); mesaconate (competitive); succinate (competitive)
KM: 7.1 mM for 2-Methyleneglutarate
Specific activity: 0.51 µmol/min/mg (preparation which is heavily contaminated with methylitaconate isomerase)
Molecular weight: 170000 Da (sucrose density gradient centrifugation)
Storage: -80°C, protein concentration 10 mg/ml, about 10% loss of activity after 6 months

Kung, H.F.; Stadtman, T.C. Nicotinic acid metabolism. VI. Purification and properties of alpha-methyleneglutarate mutase (B12-dependent) and methylitaconate isomerase (1971), J. Biol. Chem., 246, 3378-3388.
Organisms: Eubacterium barkeri
Natural substrates and products: enzyme is induced by growth on nicotinic acid and is not detectable in cells grown on glucose
Substrates and products: 2-Methyleneglutarate -> 2-Methylene-3-methylsuccinate (r; product: i.e methylitaconate); 2-Methyleneglutarate -> 2-Methylene-3-methylsuccinate (the equilibrium favours the formation of 2-methyleneglutarate; product: i.e methylitaconate)
Cofactors: cobamide (required); cobamide (e.g. alpha-(5,6-dimethylbenzimidazolyl)cobamide coenzyme, Km: 0.000073 mM, alpha-(benzimidazolyl)-cobamide coenzyme, Km: 0.0003 mM, or alpha-(adenyl)-cobamide coenzyme, Km: 0.00125 mM. The most effective coenzyme is alpha(5,6-dimethylbenzimidazolyl)-cobamide coenzyme)
Activators (+): sulfhydryl groups (the enzyme is a sulfhydryl protein)
Inhibitors (-): 1-Methyl-1,2-cis-cyclopropanedicarboxylate; 1-Methyl-1,2-trans-cyclopropanedicarboxylate; glutaconate; iodoacetamide (alkylated enzyme); Itaconate; mesaconate; p-chloromercuriphenylsulfonic acid; succinate
KM: 7.1 mM for 2-Methyleneglutarate
Molecular weight: 170000 Da (sucrose density gradient centrifugation)
pH optimum: 7.5-8 (sharp decrease in activity below pH 7.5 and above pH 8)
Stability: enzyme rapidly decays, when stored at low protein concentrations, 1 mg/ml. Complete loss of activity after 3 days at 0°C and 38% loss of activity after 6 days at -80°C
Storage: -80°C, protein concentration 1 mg/ml, 38% loss of activity after 6 days; 0°C, protein concentration 1 mg/ml, complete loss of activity after 3 days

Edwards, C.H.; Golding, B.T. Rotation of the exo-methylene group of 2-methyleneglutarate catalyzed by coenzyme B12-dependent 2-methyleneglutarate mutase from Clostridium barkeri (1996), J. Am. Chem. Soc., 118, 4192-4193.
Organisms: Eubacterium barkeri
Reaction and mechanism: 2-Methyleneglutarate = 2-methylene-3-methylsuccinate (rotation of the exo-methylene group of 2-methyleneglutarate)
Substrates and products: 2-Methyleneglutarate -> 2-Methylene-3-methylsuccinate
Cofactors: vitamin B12 (dependent on)

Chemaly, S.M. alpha-Methyleneglutarate mutase: an adenosylcobalamin-dependent enzyme (1994), S. Afr. J. Chem., 47, 37-47.
Organisms: Eubacterium barkeri
Reaction and mechanism: 2-Methyleneglutarate = 2-methylene-3-methylsuccinate (mechanism); 2-Methyleneglutarate = 2-methylene-3-methylsuccinate (the steric course of the reaction is such that the acrylyl residue migrates from the beta-carbon to the alpha-carbon of the propionate with inversion of configuration at the alpha-carbon); 2-Methyleneglutarate = 2-methylene-3-methylsuccinate (unimolecular free radical rearrangement via 3-butenyl and cyclopropylmethyl intermediates is a reasonable mechanism for the rearrangement step of the enzyme)
Natural substrates and products: carbon-skeleton rearrangement mechanism. Adenosylcobalamin acts as a carrier for the hydrogen atom that is abstracted from alpha-methyleneglutarate and replaced by the acrylyl group of 2-methyleneglutarate
Substrates and products: 2-Methyleneglutarate -> 2-Methylene-3-methylsuccinate (r)
Cofactors: cobamide (acts as a carrier for the hydrogen atom that is abstracted from alpha-methyleneglutarate. The enzyme contains 4 cobalamin molecules per tetramer. The cobalamins consist of adenosylcobalamin and cobalamin(II). Enzyme containing adenosylcobalamin is the active form of the enzyme but the enzyme containing cobalamin(II) is stable to oxygen and is an inactive form of the enzyme)
Activators (+): sulfhydryl groups (contains active thiol groups)
Inhibitors (-): 1-Methyl-1,2-cis-cyclopropanedicarboxylate (noncompetitive, slight inhibitor); 1-Methyl-1,2-trans-cyclopropanedicarboxylate (competitive); citrate (slight); glutaconate (noncompetitive); iodoacetamide; Itaconate (competitive); L-malate (competitive); Maleate (competitive); succinate
Subunits: tetramer (4 * 70000, SDS-PAGE)
Molecular weight: 70000 Da (4 * 70000, SDS-PAGE); 300000 Da (gel filtration, sucrose density gradient centrifugation, nondenaturing PAGE)
Oxidation stability: enzyme containing cobalamin(II) is stable to oxygen and is an inactive form of the enzyme

Michel, C.; Hartrampf, G.; Buckel, W. Assay and purification of the adenosylcobalamin-dependent 2-methyleneglutarate mutase from Clostridium barkeri (1989), Eur. J. Biochem., 184, 103-107.
Organisms: Eubacterium barkeri
Substrates and products: 2-Methyleneglutarate -> 2-Methylene-3-methylsuccinate
Cofactors: cobamide (dependent on)
KM: 4 mM for 2-Methyleneglutarate
Specific activity: continuous spectrophotometric assay
Subunits: tetramer (4 * 70000, SDS-PAGE)
Molecular weight: 70000 Da (4 * 70000, SDS-PAGE); 290000 Da (gel filtration)

Ashwell, S.; Davies, A.G.; Golding, B.T.; Hay-Motherwell, R.; Mwesigye-Kibende, S. Model experiments pertaining to the mechanism of action of vitamin B12-dependent alpha-methyleneglutarate mutase (1989), J. Chem. Soc. Chem. Commun., 1989, 1483-1485.
Organisms: Eubacterium barkeri
Reaction and mechanism: 2-Methyleneglutarate = 2-methylene-3-methylsuccinate (mechanism via protein-bound free radicals)
Substrates and products: 2-Methyleneglutarate -> 2-Methylene-3-methylsuccinate
Cofactors: vitamin B12 (dependent on)

Zelder, O.; Buckel, W. On the role of two different cobalt(II) species in coenzyme B12-dependent 2-methyleneglutarate mutase from Clostridium barkeri (1993), Biol. Chem. Hoppe-Seyler, 374, 85-90.
Organisms: Eubacterium barkeri
Reaction and mechanism: 2-Methyleneglutarate = 2-methylene-3-methylsuccinate (formation of an unusual oxygen-sensitive Co(II) species during catalysis)
Substrates and products: 2-Methyleneglutarate -> 2-Methylene-3-methylsuccinate
Cofactors: cobamide (the enzyme contains adenosylcobalamin and varying amounts of oxygen-stable cob(II)alamin. The content of total cobalamin is 2-4 mol/ml enzyme, the content of cob(II)alamin is 6-11% of the total cobalamin. The oxygen-stable cob(II)alamin is not involved in catalysis)
Inhibitors (-): Itaconate (competitive)

Michel, C.; Buckel, W. Purification of the coenzyme B12-containing 2-methyleneglutarate mutase from Clostridium barkeri by high-performance liquid chromatography (1991), J. Chromatogr., 587, 93-99.
Organisms: Eubacterium barkeri
Substrates and products: 2-Methyleneglutarate -> 2-Methylene-3-methylsuccinate
Cofactors: vitamin B12 (contains 2.1 mol of this coenzyme per homotetramer)
Purification: large scale

Michel, C.; Buckel, W. Coenzyme B12-dependent 2-methylenenglutarate mutase from Clostridium barkeri (1991), FEBS Lett., 281, 108-110.
Organisms: Eubacterium barkeri
Substrates and products: 2-Methyleneglutarate -> 2-Methylene-3-methylsuccinate
Cofactors: vitamin B12 (dependent on); vitamin B12 (during catalysis the Co-C bond of the coenzyme is cleaved)
Inhibitors (-): the enzyme is inactivated by light of the wavelength, lambda = 620 nm. Reactivation of up to 50% of the activity is achieved by incubation with coenzyme B12 and dithiothreitol, the substrates 2-methgyleneglutarate or 3-methylitaconate specifically protect the enzyme from inactivation by visible light
Purification: partial

Michel, C.; Albracht, S.P.J.; Buckel, W. Adenosylcobalamin and cob(II)alamin as prosthetic groups of 2-methyleneglutarate mutase from Clostridium barkeri (1992), Eur. J. Biochem., 205, 767-773.
Organisms: Eubacterium barkeri
Substrates and products: 2-Methyleneglutarate -> 2-Methylene-3-methylsuccinate
Renaturation: denaturation with 8 M urea in the presence of 2 mM dithiothreitol followed by gel chromatography and renaturation affords an inactive enzyme which contains 40-50% of the initially bound cobalamin

Pierik, A.J.; Ciceri, D.; Broker, G.; Edwards, C.H.; McFarlane, W.; Winter, J.; Buckel, W.; Golding, B.T. Rotation of the exo-methylene group of (R)-3-methylitaconate catalyzed by coenzyme B(12)-dependent 2-methyleneglutarate mutase from Eubacterium barkeri (2002), J. Am. Chem. Soc., 124, 14039-14048.
Organisms: Eubacterium barkeri
Substrates and products: (R)-3-[methyl-H3]methylitaconate <=> 2-methyleneglutarate; (R,Z)-3-methyl[2'-H1]itaconate <=> 2-methyleneglutarate; (R,Z)-3-[methyl-H3]methyl[2'-H1]itaconate <=> 2-methyleneglutarate; 2-methyleneglutarate <=> (R)-3-methylitaconate; 2-methylene[4-H2]glutarate <=> (R)-3-methylitaconate
Cofactors: adenosylcobalamin; cob(II)alamin
KM: 0.38 mM for (R)-3-[methyl-H3]methylitaconate (pH 7.4); 0.4 mM for (R)-3-methylitaconate (pH 7.4); 2.3 mM for 2-methylene[4-H2]glutarate (pH 7.4); 3.1 mM for 2-Methyleneglutarate (pH 7.4)
kcat: 1.1 s-1 for (R)-3-[methyl-H3]methylitaconate (pH 7.4); 1.4 s-1 for (R,Z)-3-[methyl-H3]methyl[2'-H1]itaconate (pH 7.4); 2.3 s-1 for 2-methylene[4-H2]glutarate (pH 7.4); 17 s-1 for (R,Z)-3-methyl[2'-H1]itaconate (pH 7.4); 18 s-1 for (R)-3-methylitaconate (pH 7.4); 30 s-1 for 2-Methyleneglutarate (pH 7.4)
Subunits: tetramer (alpha4, 4 * 67000)
Molecular weight: 67000 Da (alpha4, 4 * 67000)
Cloning: overexpression in Escherichia coli

Pierik, A.J.; Ciceri, D.; Lopez, R.F.; Kroll, F.; Broker, G.; Beatrix, B.; Buckel, W.; Golding, B.T. Searching for intermediates in the carbon skeleton rearrangement of 2-methyleneglutarate to (R)-3-methylitaconate catalyzed by coenzyme B12-dependent 2-methyleneglutarate mutase from Eubacterium barkeri (2005), Biochemistry, 44, 10541-10551.
Organisms: Eubacterium barkeri
Substrates and products: 2-Methyleneglutarate -> 2-Methylene-3-methylsuccinate
Cofactors: vitamin B12
Inhibitors (-): 1-methylcyclopropane-(1R,2R)-dicarboxylate (weak noncompetitive); acrylate and 2-methylpent-2-enedioate are noninhibitory
Ki: 13 mM for 1-methylcyclopropane-(1R,2R)-dicarboxylate
Variants: D483N (0.06%of wild-type activity); H464Q (35% of wild-type activity); H485Q (less than 0.03% of wild-type activity)

Buckel, W.; Pierik, A.J.; Plett, S.; Alhapel, A.; Suarez, D.; Tu, S.; Golding, B.T. Mechanism-based inactivation of coenzyme B12-dependent 2-methyleneglutarate mutase by (Z)-glutaconate and buta-1,3-diene-2,3-dicarboxylate (2006), Eur. J. Inorg. Chem., 2006, 3622-3626.
Organisms: Eubacterium barkeri
Inhibitors (-): (Z)-glutaconate (mechanism-based inactivation. Inhibitor induces homolysis of the Co-C bond of coenzyme B12 to afford cob(II)alamin and the 5'-deoxyadenosyl radical. The 5'-deoxyadenosyl radical adds to the double bond of (Z)-glutaconate to afford a radical adduct and subsequent formation of aquocobalamin); buta-1,3-diene-2,3-dicarboxylate (mechanism-based inactivation. Inhibitor induces homolysis of the Co-C bond of coenzyme B12 to afford cob(II)alamin and the 5'-deoxyadenosyl radical. The 5'-deoxyadenosyl radical adds to a double bond of buta-1,3-diene-2,3-dicarboxylate to afford a relatively stable radical adduct in the active site of the enzyme)